9,11-dihydroxy-4-methyl-triacontan-3-one (cpd34434) in ModelSEED biochemistry

formula C31H62O3, charge 0, mass 482.829; SMILES CCCCCCCCCCCCCCCCCCC[C@@H](O)C[C@H](O)CCCC[C@H](C)C(=O)CC; InChIKey OJXHOAIVMAMTDD-FRXPANAUSA-N

Synonyms: C31-phthiodiolone A

MetaCyc CPD-18627

Formed in:
- NADPH + H+ + (4E)-9,11-dihydroxy-4-methyl-triacont-4-en-3-one => NADP + 9,11-dihydroxy-4-methyl-triacontan-3-one (rxn41890)
- NADP + 4-methyl-triacontane-3,9,11-triol <=> NADPH + H+ + 9,11-dihydroxy-4-methyl-triacontan-3-one (rxn42028)